Inositol-trisphosphate 3-kinase C (gene ITPKC, UniProt Q96DU7, HMDBP03183, locus 19q13.1); also called IP3 3-kinase C, IP3K C, Inositol 1,4,5-trisphosphate 3-kinase C, InsP 3-kinase C

Organism: Homo sapiens
EC: 2.7.1.127
Location: Nucleus; Cytoplasm
General function: Involved in inositol trisphosphate 3-kinase activity
Specific function: Can phosphorylate inositol 2,4,5-triphosphate to inositol 2,4,5,6-tetraphosphate (By similarity).
Domains: IPK (PF03770)

Reactions
reaction R03433 (experimental data)

Pathways
Calcium signaling pathway (map04020); Inositol phosphate metabolism (map00562); Phosphatidylinositol signaling system (map04070)

Associated metabolites
Calcium; Adenosine triphosphate; myo-Inositol 1,4,5-trisphosphate; ADP; myo-Inositol 1,3,4,5-tetrakisphosphate

Gene Ontology
Cellular component: nucleus; cytoplasm
Function: inositol trisphosphate kinase activity; catalytic activity; transferase activity; transferase activity, transferring phosphorus-containing groups; kinase activity; inositol trisphosphate 3-kinase activity; inositol or phosphatidylinositol kinase activity
Molecular function: inositol-1,4,5-trisphosphate 3-kinase activity; ATP binding

References
PMID 15489334, PMID 18157129, PMID 11085927, PMID 12747803